Is choline kinase alpha a drug target for obesity?
Is choline kinase alpha a drug target for obesity?. Juan Carlos Lacal, et al. Front Endocrinol (Lausanne). 2024;15(NA). PMC11576158, F2

Model for how ChoKα inhibition would activate the AMPK–SIRT1–PGC-1α signaling pathway leading to WAT browning and the activation of thermogenic genes in BAT

Text mining of the figure suggests these Homo sapiens genes: PPARA, PPARG, SIRT1, PRDM16, UCP1
